Reaction: 2-Oxo-3-(phosphooxy)propyl 3-oxoalkanoate <=> (4-Alkanoyl-5-oxo-2,5-dihydrofuran-3-yl)methyl phosphate + H2O
KEGG reaction R13419

Equation:
2-Oxo-3-(phosphooxy)propyl 3-oxoalkanoate <=> (4-Alkanoyl-5-oxo-2,5-dihydrofuran-3-yl)methyl phosphate + H2O

Compounds:
  H2O (C00001, H2O)
  (4-Alkanoyl-5-oxo-2,5-dihydrofuran-3-yl)methyl phosphate (C21774, C6H6O7PR)
  2-Oxo-3-(phosphooxy)propyl 3-oxoalkanoate (C22065, C6H8O8PR)

Enzymes:
  phosphorylated butenolide synthase (EC 2.3.1.277)

Comment:
  spontaneous
  the second step of two-step reaction (see R13418, R12289+R13419)
